Reaction: arsenate + 2'-deoxyguanosine = 2-Deoxy-D-ribose 1-arsenate + guanine
Not balanced or not checked.

The same reaction in each source database:
- SABIO-RK: Deoxyguanosine + Arsenate = Guanine + 2-Deoxy-D-ribose 1-arsenate

Names: purine-nucleoside phosphorylase
EC numbers: 2.4.2.1 (purine-nucleoside phosphorylase)
Source identifiers: SABIO-RK 13270
MetaNetX MNXR131901
